# Phosphoglycerate kinase 1 (gene PGK1, UniProt A5A6K4, HMDBP13073)

Organism: Pan troglodytes
EC: 2.7.11.1, 2.7.2.3
Specific function: Catalyzes one of the two ATP producing reactions in the glycolytic pathway via the reversible conversion of 1,3-diphosphoglycerate to 3-phosphoglycerate. In addition to its role as a glycolytic enzyme, it seems that PGK-1 acts as a polymerase alpha cofactor protein (primer recognition protein). May play a role in sperm motility.
Domains: PGK (PF00162)

## Reactions
reaction R01512 (experimental data)

## Pathways
Biosynthesis of amino acids (map01230); Carbon metabolism (map01200); glycolysis; Glycolysis / Gluconeogenesis (map00010); HIF-1 signaling pathway (map04066)

## Gene Ontology
Biological process: gluconeogenesis; glycolysis
Cellular component: cytosol
Molecular function: phosphoglycerate kinase activity; ADP binding; ATP binding

## References
PMID 17574350